SynGO synapse annotation of Atp6v1g1
GO-CAM causal activity model. Organism: Mus musculus.
Rationale: This annotation is part of a systematic annotation of all synaptic vesicle V-ATPases. Rationale: The luminal V-ATPase is known to be present in the membrane of synaptic vesicles where it drives the import of neurotransmitter molecules via a range of antiporter protein complexes (PMID:28383767). The mammalian V-ATPases consists of a peripheral V1 domain and an integral V0 domain that together play a role in synaptic vesicle proton loading (PMID: 16524922, 32165585). The V1 domain is known to be involved in ATP hydrolysis while the V0 domain is known to be involved in proton translocation across the synaptic vesicle membrane. The annotated paper explores the role of V-ATPase in synaptic vesicle proton loading with regards to synaptic vesicle endo/exocytosis. Figure 1B: V-ATPase tagged subunits expressed in hippocampal neurons shows a punctate fluorescent pattern and colocalises with presynaptic marker Synaptobrevin2-pHluorin (Syb2-pHl) indicating a localisation in presynaptic boutons. Figure 4A and S4: Fluorescence recovery curves of GFP-V1B2 show a decrease in ampltidue in silence conditions (0 mM Ca2+, 1 mM TTX) compared to a depolarised condition (45 mM K+). Similar profiles were observed for subunits GFP-V1A and GFP-V1H. Upon lumenal pH neutralisation (NH4Cl) and alkalinization (FCCP) conditions, fluorescence recovery of GFP-V1B2 is almost completely abolished indicating a crucial role of intravesicular pH as a regulator of V-ATPase assembly at presynaptic boutons. Figure 5A-C: A significant decrease in cumulative exocytosis amplitude is observed in the presence of SaliPhe (70% for V0c-pHl and 65% for Syb2-pHl) indicating that pharmocologically locking the assembly of V-ATPase leads to a decline in release. Figure 7E: Schematic depicts the role of V-ATPase assembly/disassembly in NT uptake coupled to the SV exo/endocytosis cycle.". Experimental description: Dissociated hippocampal cultures from postnatal day 0
Gene products: Atp6v1g1

Annotated activities:
1. activity of Atp6v1g1 [cell-based assay, fluorescence recovery after photobleaching, over expression analysis, pharmacological assay: PMID 28793259]
   part of: synaptic vesicle lumen acidification (occurs in hippocampal formation) [PMID 28793259]